Phenprocoumon
Rattus norvegicus, Comparative Toxicogenomics Database, MeSH D010644

Phenprocoumon results in decreased activity of protein:
- F10, F2, F5, F7, F9 (PMID 3490277)

Phenprocoumon results in increased activity of protein:
- Ggcx (PMID 3490277)

Effects on cell and tissue processes:
- Phenprocoumon inhibits the reaction [vitamin K1 hydroquinone affects peptidyl-glutamic acid carboxylation], in Microsomes, Liver (PMID 3490277)
- Phenprocoumon inhibits the reaction [vitamin K1 hydroquinone affects peptidyl-glutamic acid carboxylation], in Kidney, Microsomes (PMID 3490277)
- Phenprocoumon inhibits the reaction [vitamin K1 hydroquinone affects peptidyl-glutamic acid carboxylation], in Testis, Microsomes (PMID 3490277)
- Phenprocoumon inhibits the reaction [vitamin K1 hydroquinone affects peptidyl-glutamic acid carboxylation], in Lung, Microsomes (PMID 3490277)
- Phenprocoumon inhibits the reaction [vitamin K1 hydroquinone affects peptidyl-glutamic acid carboxylation], in Spleen, Microsomes (PMID 3490277)
- Phenprocoumon inhibits the reaction [vitamin K1 hydroquinone affects peptidyl-glutamic acid carboxylation], in Brain, Microsomes (PMID 3490277)
- Phenprocoumon inhibits the reaction [vitamin K1 hydroquinone affects peptidyl-glutamic acid carboxylation], in Heart, Microsomes (PMID 3490277)
- Phenprocoumon inhibits the reaction [vitamin K1 hydroquinone affects peptidyl-glutamic acid carboxylation], in Muscle, Skeletal, Microsomes (PMID 3490277)
- Phenprocoumon results in decreased vitamin-K-epoxide reductase (warfarin-sensitive) activity, in Microsomes, Liver (PMID 3490277)
- Phenprocoumon results in decreased vitamin-K-epoxide reductase (warfarin-sensitive) activity, in Kidney, Microsomes (PMID 3490277)
- Phenprocoumon results in decreased vitamin-K-epoxide reductase (warfarin-sensitive) activity, in Testis, Microsomes (PMID 3490277)
- Phenprocoumon results in decreased vitamin-K-epoxide reductase (warfarin-sensitive) activity, in Lung, Microsomes (PMID 3490277)
- Phenprocoumon results in decreased vitamin-K-epoxide reductase (warfarin-sensitive) activity, in Spleen, Microsomes (PMID 3490277)
- Phenprocoumon results in decreased vitamin-K-epoxide reductase (warfarin-sensitive) activity, in Brain, Microsomes (PMID 3490277)
- [Phenprocoumon results in decreased vitamin-K-epoxide reductase (warfarin-sensitive) activity] which results in decreased chemical synthesis of Vitamin K 2, in Microsomes, Liver (PMID 3490277)
- [Phenprocoumon results in decreased vitamin-K-epoxide reductase (warfarin-sensitive) activity] which results in decreased chemical synthesis of Vitamin K 2, in Kidney, Microsomes (PMID 3490277)
- [Phenprocoumon results in decreased vitamin-K-epoxide reductase (warfarin-sensitive) activity] which results in decreased chemical synthesis of Vitamin K 2, in Testis, Microsomes (PMID 3490277)
- [Phenprocoumon results in decreased vitamin-K-epoxide reductase (warfarin-sensitive) activity] which results in decreased chemical synthesis of Vitamin K 2, in Lung, Microsomes (PMID 3490277)
- [Phenprocoumon results in decreased vitamin-K-epoxide reductase (warfarin-sensitive) activity] which results in decreased chemical synthesis of Vitamin K 2, in Spleen, Microsomes (PMID 3490277)
- [Phenprocoumon results in decreased vitamin-K-epoxide reductase (warfarin-sensitive) activity] which results in decreased chemical synthesis of Vitamin K 2, in Brain, Microsomes (PMID 3490277)
